A drug

## Properties
  Formula: C10H15N
  Exact mass: 149.1204
  Mol weight: 149.23

## Efficacy
  Nasal decongestant

This drug is Levmetamfetamine (USP/INN).
KEGG drug D02291

## Classification
  Narcotics and psychotropics in Japan [br08308.html] > Stimulants by Control Act Article 2 Appended Table and Cabinet Order

## Comment
  R-enantiomer of Metamfetamine

## Cross-references
  CAS: 33817-09-3
  PubChem: 7849350
  LigandBox: D02291
  NIKKAJI: J50.041K
